MNXR168780: reaction in the MetaNetX namespace

Reaction: NADH + H(+) + 3-oxochola-1,4-dien-22-oate + O2 = 9alpha-hydroxy-3-oxochola-1,4-dien-22-oate + NAD(+) + H2O
Mass and charge balanced.

The same reaction in each source database:
- Rhea 45976: 3-oxochola-1,4-dien-22-oate + NADH + O2 + H(+) = 9alpha-hydroxy-3-oxochola-1,4-dien-22-oate + NAD(+) + H2O
